BANK1: innate immunity interactions
Curated in InnateDB. Organism: Homo sapiens.

- BANK1 interacts with IRF8 (physical association; BANK1 dna). chromatin immunoprecipitation assay, B cell, diffuse large B-cell lymphoma cell, PMID 22096565